Antiviral Defense Mechanisms in Honey Bees
Antiviral Defense Mechanisms in Honey Bees. Laura M. Brutscher, et al. Curr Opin Insect Sci. ;10:71-82. PMC4530548, F1

The honey bee genome encodes major members of insect immune pathways including: RNAi (RNA interference); Jak/STAT (Janus kinase/Signal Transducer and Activator of Transcription); Toll; NF-κB (Nuclear Factor κB); JNK (c-Jun N-terminal kinase); and MAPK (Mitogen-Activated Protein Kinases), as well as orthologs of genes involved in autophagy, eicosanoid biosynthesis, endocytosis, and melanization. Bold text indicates genes and proteins differentially expressed in virus-infected honey bees. Additional information including Apis mellifera (Am) gene accession numbers is provided in and . The first step in immune activation is host recognition of pathogen associated molecular patterns (PAMPs) including viral dsRNA, bacterial peptidoglycans, and fungal β-glucans. In general, the Toll pathway is involved in defense against Gram(+) bacteria and fungi and the Imd pathway is activated by Gram(−) bacteria, but specific host-pathogen interactions are unique. This is particularly true for host – virus interactions since data from fruit-flies, mosquitoes, and honey bees indicate differential activation of immune genes and pathways. The Jak/STAT pathway is activated via ligand binding to the Domeless receptor; while Drosophila melanogaster (Dm) express Domeless ligands (unpaired, upd, upd2, and upd3), a honey bee upd ortholog has not been identified. Following Domeless-ligand binding, Hopscotch Janus kinases are transphosphorylated, leading to phosphorylation and dimerization of STAT92E-like proteins. Activated STATs transcriptionally regulate antimicrobial effectors TEP7 (Thioester-containing protein 7), TEPA, TEPB, and the Jak/STAT inhibitor SOCS (Suppressor of Cytokine Signaling). The honey bee genome also encodes for D-PIAS (Protein Inhibitor of Activated STAT), another inhibitor of the Jak/STAT pathway. The RNAi-pathway is initiated by Dm Dicer-2 cleavage of viral dsRNA into 21–22 bp siRNAs; Am Dicer-like share ~30% aa identity with Dm Dicer-2. The siRNAs are then loaded into AGO2 (Argonaute-2), the catalytic component of the RISC (RNA Induced Silencing Complex). A single strand of the siRNA is retained in the RISC and used to specifically target cognate viral genome sequences for cleavage. In addition, Dm Dicer-2 serves as a dsRNA sensor that mediates a signal transduction cascade resulting in increased expression of Dm Vago and suppression of viral replication. Am Dicer-like may serve as a dsRNA sensor, and honey bees have a vago ortholog (), but the mechanism(s) of honey bee non-specific dsRNA-mediated antiviral responses require additional characterization. The Toll pathway is activated by a family of pathogen recognition receptors (PRRs) (e.g., peptidoglycan receptor proteins and Gram(−) binding proteins) that bind fungal and bacterial PAMPs. The Toll pathway is activated in some insect host-virus combinations, although the activation mechanism is unknown. Following PAMP binding, a serine protease cascade results in cleavage of pro-Spaetzle into mature Spaetzle. The honey bee genome encodes two putative spaetzle orthologs, which bind the membrane-anchored Toll receptor. Toll dimerization results in the recruitment of dMyD88, Tube, and Pelle. Pelle is likely involved in degradation of NF-κB inhibitors (e.g., Cactus-1, Cactus-2, Cactus-3), resulting in the release of transcription factors Dorsal-1A and Dorsal-1B. Nuclear translocation of Dorsal results in increased expression of antimicrobial peptides (AMPs). The Imd pathway is activated by Peptidoglycan recognition protein LC (PGRP-LC) binding to diaminopimelic-containing peptidoglycan of Gram(−) bacteria, followed by activation of the adaptor protein Immune deficiency (IMD), Relish phosphorylation by the IKK complex (IkB kinase), and cleavage of Relish by the caspase Dredd (Death-related ced-3/Nedd2-like). Relish transcriptionally regulates expression of AMPs and other genes involved in antimicrobial defense. The JNK pathway is also activated by TAB (Transforming growth factor-activated kinase 1) and TAK1 (Transforming growth factor-activated kinase 1 binding protein), resulting in AMP expression and/or apoptosis. In Drosophila, binding of vesicular stomatitis virus to the Toll-7 receptor promotes autophagy, likely by inhibiting the PI3/Akt/Tor (phosphatidylinositol 3-kinase/Protein kinase B/Target of rapamycin) pathway which suppresses autophagy. The honey bee genome encodes for one gene of the Toll-7/2 clade, 18-wheeler (am18w), which shares ~49% aa identity with Dm Toll-7 and ~45% aa identity with Dm Toll-2. The role of Am18w protein in antiviral defense and autophagy in honey bees is unknown. In insects, Eicosanoid biosynthesis begins with the induction of PLA2 (Phospholipase 2) from signal cascades downstream of viral, fungal, or bacterial PAMP recognition. Activated PLA2 hydrolyzes arachidonic acid (AA) from cellular phospholipids. Eicosonoid production likely occurs via oxidation of AA by an unidentified enzyme. Eicosanoids are critical for nodulation and aid in phagocytosis, micro-aggregation, adhesion, and release of prophenoloxidase (PPO) from hemocytes. Experimental evidence also suggests endocytosis, melanization, and MAPK pathways are involved in honey bee antiviral defense.

Possible Homo sapiens genes, matched automatically to the figure's text: UNC80, FADD, TAB2, AGO2, C2, REL
